3-amino-2-quinoxalinecarbonitrile
Mus musculus, Comparative Toxicogenomics Database, MeSH C503709

Interactions in context:
- TRP53 protein mutant form results in increased susceptibility to 3-amino-2-quinoxalinecarbonitrile (PMID 16012721)
